Organism: Cereibacter sphaeroides (strain KD131 / KCTC 12085) (Rhodobacter sphaeroides)

Sub-pathway: 2,5-dioxopentanoate from D-glucarate
Step 2 of 2: Probable 5-dehydro-4-deoxyglucarate dehydratase, gene RSKD131_3189, UniProt B9KW45, EC 4.2.1.41
  5-dehydro-4-deoxy-D-glucarate + H(+) = 2,5-dioxopentanoate + CO2 + H2O [RHEA:24608]
  Evidence for the pathway: by sequence model

Pathway: D-glucarate degradation (carbohydrate acid metabolism) in Cereibacter sphaeroides (strain KD131 / KCTC 12085) (Rhodobacter sphaeroides).
